A lipid-related gene of Arabidopsis thaliana (LIPID MAPS Proteome Database).

EC Number: 3.1.1.-
Similarity: Belongs to the 'GDSL' lipolytic enzyme family. {ECO:0000305}.
Subcellular Location: Secreted {ECO:0000305}.
BioCyc pathways: triacylglycerol degradation
GO function: lipase activity (IEA)
GO process: lipid catabolic process (IEA)
GO component: extracellular region (IEA)
Domains: Lipase, GDSL; Lipase, GDSL, active site

The entry described above is AT1G20120, GDSL esterase/lipase (Arabidopsis thaliana).